D-amino-acid oxidase
Rhea reaction RHEA:21816

Enzyme classification: EC 1.4.3.3, D-amino-acid oxidase
Equation: a D-alpha-amino acid + O2 + H2O = a 2-oxocarboxylate + H2O2 + NH4(+)
Left side:
- a D-alpha-amino acid [D-α-amino acid zwitterion]: CHEBI:59871; formula C2H4NO2R, charge 0; SMILES *[C@@H]([NH3+])C(=O)[O-]
- O2 [dioxygen]: CHEBI:15379; formula O2, charge 0; SMILES O=O
- H2O [water]: CHEBI:15377; formula H2O, charge 0; SMILES O
Right side:
- a 2-oxocarboxylate [2-oxo monocarboxylic acid anion]: CHEBI:35179; formula C2O3R, charge -1; SMILES [1*]C(=O)C(=O)[O-]
- H2O2 [hydrogen peroxide]: CHEBI:16240; formula H2O2, charge 0; SMILES OO
- NH4(+) [ammonium]: CHEBI:28938; formula H4N, charge 1; SMILES [NH4+]
Reaction SMILES (left to right): *[C@@H]([NH3+])C(=O)[O-].O=O.[H]O[H]>>[1*]C(=O)C(=O)[O-].[H]OO[H].[H][N+]([H])([H])[H]
Status: approved, chemically balanced.
Gene Ontology function: GO:0003884 D-amino-acid oxidase activity
Cross-references: MetaCyc D-AMINO-ACID-OXIDASE-RXN; KEGG R01340
Comment: Multi-step reaction: RHEA:78799 + RHEA:78803
General form of 22 reaction(s):
- D-glutamate + O2 + H2O = 2-oxoglutarate + H2O2 + NH4(+) (RHEA:10028)
- D-aspartate + O2 + H2O = oxaloacetate + H2O2 + NH4(+) (RHEA:12512)
- D-alanine + O2 + H2O = pyruvate + H2O2 + NH4(+) (RHEA:22688)
- D-lysine + O2 + H2O = 6-amino-2-oxohexanoate + H2O2 + NH4(+) (RHEA:37583)
- D-serine + O2 + H2O = 3-hydroxypyruvate + H2O2 + NH4(+) (RHEA:70951)
- D-tyrosine + O2 + H2O = 3-(4-hydroxyphenyl)pyruvate + H2O2 + NH4(+) (RHEA:70959)
- D-phenylalanine + O2 + H2O = 3-phenylpyruvate + H2O2 + NH4(+) (RHEA:70963)
- D-dopa + O2 + H2O = 3-(3,4-dihydroxyphenyl)pyruvate + H2O2 + NH4(+) (RHEA:70971)
- D-valine + O2 + H2O = 3-methyl-2-oxobutanoate + H2O2 + NH4(+) (RHEA:78203)
- D-methionine + O2 + H2O = 4-methylsulfanyl-2-oxobutanoate + H2O2 + NH4(+) (RHEA:78207)
- D-leucine + O2 + H2O = 4-methyl-2-oxopentanoate + H2O2 + NH4(+) (RHEA:78211)
- D-glutamine + O2 + H2O = 2-oxoglutaramate + H2O2 + NH4(+) (RHEA:78215)
- D-arginine + O2 + H2O = 5-guanidino-2-oxopentanoate + H2O2 + NH4(+) (RHEA:78219)
- D-allo-isoleucine + O2 + H2O = (S)-3-methyl-2-oxopentanoate + H2O2 + NH4(+) (RHEA:78223)
- D-histidine + O2 + H2O = 3-(imidazol-5-yl)pyruvate + H2O2 + NH4(+) (RHEA:78227)
- D-isoleucine + O2 + H2O = (R)-3-methyl-2-oxopentanoate + H2O2 + NH4(+) (RHEA:78235)
- D-allo-threonine + O2 + H2O = (R)-3-hydroxy-2-oxobutanoate + H2O2 + NH4(+) (RHEA:78239)
- D-asparagine + O2 + H2O = 2-oxosuccinamate + H2O2 + NH4(+) (RHEA:78243)
- D-tryptophan + O2 + H2O = indole-3-pyruvate + H2O2 + NH4(+) (RHEA:78247)
- D-threonine + O2 + H2O = (S)-3-hydroxy-2-oxobutanoate + H2O2 + NH4(+) (RHEA:78251)
- D-ornithine + O2 + H2O = 5-amino-2-oxopentanoate + H2O2 + NH4(+) (RHEA:78255)
- D-cysteine + O2 + H2O = 2-oxo-3-sulfanylpropanoate + H2O2 + NH4(+) (RHEA:78791)

Enzymes curated in Swiss-Prot (31 proteins, 30 organisms):
- Caenorhabditis elegans: daao-1, D-amino-acid oxidase (Q95XG9; physiological direction left-to-right; experimental; PMID:17140416, PMID:20564561, PMID:20603179)
- Candida boidinii (Yeast): DAO1, D-amino-acid oxidase (Q9HGY3; physiological direction left-to-right; experimental; PMID:11330678)
- Cryptococcus deuterogattii (strain R265) (Cryptococcus gattii VGII (strain R265)): DAO2, D-amino-acid oxidase 2 (A0A095C6S0; physiological direction left-to-right; experimental; PMID:26132227); DAO3, D-amino-acid oxidase 3 (A0A095CCB2; physiological direction left-to-right; by similarity)
- Dictyostelium discoideum (Social amoeba): ddo-1, D-amino-acid oxidase (Q556W1; physiological direction left-to-right; experimental; PMID:29740415)
- Dugesia ryukyuensis (Freshwater planarian flatworm): daao, D-amino acid oxidase (T2HG31; physiological direction left-to-right; experimental; PMID:24434168)
- Glutamicibacter protophormiae (Brevibacterium protophormiae): dao, D-amino-acid oxidase (Q7X2D3; physiological direction left-to-right; experimental; PMID:17279391, PMID:24492954, PMID:36889103)
- Homo sapiens (Human): DAO, D-amino-acid oxidase (P14920; physiological direction left-to-right; experimental; PMID:16616139, PMID:17088322, PMID:17303072, PMID:18544534, PMID:20567862, PMID:20603179, PMID:22203986, PMID:23219954, PMID:23391306, PMID:25030849, PMID:25701391, PMID:29274788, PMID:29326945, PMID:30938755, PMID:31799256, PMID:32730563, PMID:33484270, PMID:34041270, PMID:37558109, PMID:38035964, PMID:20368421)
- Mus musculus (Mouse): Dao, D-amino-acid oxidase (P18894; physiological direction left-to-right; experimental; PMID:1355365, PMID:20567862, PMID:20603179, PMID:33484270)
- Rasamsonia emersonii (Thermophilic fungus) (Talaromyces emersonii): DAO1, D-amino-acid oxidase (A0A499UB99; physiological direction left-to-right; experimental; PMID:31420577)
- Rattus norvegicus (Rat): Dao, D-amino-acid oxidase (O35078; experimental; PMID:21981077, PMID:21700703)
- Rhodotorula toruloides (Yeast) (Rhodosporidium toruloides): DAO1, D-amino-acid oxidase (P80324; physiological direction left-to-right; experimental; PMID:12208501, PMID:15058991, PMID:15310841, PMID:17145127, PMID:18343336, PMID:19694805, PMID:21053050, PMID:26132227, PMID:34174417, PMID:8100225, PMID:9383984, PMID:12021281)
- Rubrobacter xylanophilus (strain DSM 9941 / JCM 11954 / NBRC 16129 / PRD-1): dao, D-amino-acid oxidase (Q1AYM8; physiological direction left-to-right; experimental; PMID:25217016)
- Schizosaccharomyces pombe (strain 972 / ATCC 24843) (Fission yeast): dao1, D-amino-acid oxidase (Q9Y7N4; physiological direction left-to-right; experimental; PMID:22986818, PMID:23085840)
- Sus scrofa (Pig): DAO, D-amino-acid oxidase (P00371; physiological direction left-to-right; experimental; PMID:10876160, PMID:15058991, PMID:1673125, PMID:16751595, PMID:17469229, PMID:20603179, PMID:24492954, PMID:24644036, PMID:28592826, PMID:2904274, PMID:30333894, PMID:6120171, PMID:6129252, PMID:27648606)
- Trigonopsis variabilis (Yeast): DAO1, D-amino-acid oxidase (Q99042; physiological direction left-to-right; experimental; PMID:15058991, PMID:19909828, PMID:20193780, PMID:20420682, PMID:21053050, PMID:23157298, PMID:8100225, PMID:31478186)
- Unknown prokaryotic organism: dao, D-amino-acid oxidase (A0A0E3JXD9; physiological direction left-to-right; experimental; PMID:25900453)
- Zea mays (Maize): DAO, D-amino-acid oxidase (C0PBF8; physiological direction left-to-right; experimental; PMID:19267668)
- Bradyrhizobium diazoefficiens (strain JCM 10833 / BCRC 13528 / IAM 13628 / NBRC 14792 / USDA 110): dao, D-amino-acid oxidase (Q89F89; physiological direction left-to-right; by similarity)
- Caenorhabditis briggsae: daao-1, D-amino-acid oxidase (A8XJ44; physiological direction left-to-right; by similarity)
- Cavia porcellus (Guinea pig): DAO, D-amino-acid oxidase (Q9Z1M5; physiological direction left-to-right; by similarity)
- Cricetulus griseus (Chinese hamster) (Cricetulus barabensis griseus): DAO, D-amino-acid oxidase (Q9Z302; physiological direction left-to-right; by similarity)
- Cryptococcus neoformans (strain H99 / ATCC 208821 / CBS 10515 / FGSC 9487) (Cryptococcus neoformans var. grubii serotype A): DAO3, D-amino-acid oxidase 3 (J9VPE7; physiological direction left-to-right; by similarity)
- Fusarium vanettenii (Neocosmospora pisi): D-amino-acid oxidase (P24552; curator inference; PMID:1982443)
- Komagataella phaffii (strain GS115 / ATCC 20864) (Yeast) (Pichia pastoris): DAO1, D-amino-acid oxidase (C4R4G9; physiological direction left-to-right; curator inference; PMID:20550580)
- Macaca fascicularis (Crab-eating macaque) (Cynomolgus monkey): DAO, D-amino-acid oxidase (A2V9Y8; physiological direction left-to-right; by similarity)
- Mycobacterium tuberculosis (strain ATCC 25177 / H37Ra): dao, D-amino-acid oxidase (A5U3S4; physiological direction left-to-right; by similarity)
- Mycobacterium tuberculosis (strain ATCC 25618 / H37Rv): dao, D-amino-acid oxidase (P9WP27; physiological direction left-to-right; by similarity)
- Mycobacterium tuberculosis (strain CDC 1551 / Oshkosh): dao, D-amino-acid oxidase (P9WP26; physiological direction left-to-right; by similarity)
- Oryctolagus cuniculus (Rabbit): DAO, D-amino-acid oxidase (P22942; physiological direction left-to-right; by similarity)
- Streptomyces coelicolor (strain ATCC BAA-471 / A3(2) / M145): dao, D-amino-acid oxidase (Q9X7P6; physiological direction left-to-right; curator inference)

Literature: PMID:17088322, PMID:6129252, PMID:1673125, PMID:6120171, PMID:13767909, PMID:14314379, PMID:14314378
